Pathway figure: Application of pharmacologically induced transcriptomic profiles to interrogate PI3K-Akt-mTOR pathway activity associated with cancer patient prognosis
Paper: Application of pharmacologically induced transcriptomic profiles to interrogate PI3K-Akt-mTOR pathway activity associated with cancer patient prognosis. Matthew H. Ung, et al. Oncotarget. 2016 Dec 20;7(51):84142-84154. PMC5356650, Figure 1

Caption: (A) Drug treatment profiles were generated from MCF7 cell lines that were treated with three different PI3K-Akt-mTOR pathway inhibitors (LY294002, wortmannin, sirolimus). Drug treatment profiles were used to calculate a DRS for patient tumors in several breast cancer datasets and for GDSC cell lines. DRS was validated in the TCGA dataset using RPPA data. After validation of DRS as estimator of PI3K-Akt-mTOR pathway activity, DRS was used to predict patient prognosis in breast cancer datasets. DRS was also calculated for GDSC cell lines and correlated with drug IC50 of 139 compounds.
